A KEGG ortholog group

Pathways:
- Virion - Bacteriophages T4 and T7 (map03259)

Functional classification:
- KEGG Orthology (KO) > Brite Hierarchies > Viral protein families > Viral proteins
- Viral proteins > dsDNA viruses (phages) > Escherichia phage

Name of this ortholog: Straboviridae tail sheath protein
KEGG ortholog K21531
Symbol: gp18

References:
- Leiman PG et al. Structure and morphogenesis of bacteriophage T4. Cell Mol Life Sci 60:2356-70 (2003) PMID:14625682
